Dependence of different CD95 signalling pathways on a functional DD
Induction of apoptosis and activation of NF-κB by CD95 require different signalling thresholds. Patrick Legembre, et al. EMBO Rep. 2004 Nov;5(11):1084-1089. PMC1299175, F4

Dependence of different CD95 signalling pathways on a functional DD. Cells expressing primarily wild-type CD95 in the presence of stimulating CD95 ligand activate both apoptosis and NF-κB/MAPK pathways. Under these conditions, the apoptosis pathway prevails by restraining NF-κB activation through robust caspase activity (A). In cells expressing one wild-type and one mutant allele with a mutation in DD (X in DD) to comparable levels (a situation often found in ALPS type Ia patients), or under conditions of low receptor expression, apoptosis cannot be induced efficiently owing to the inability of the receptor to form an efficient DISC. However, NF-κB/MAPK pathways are activated normally (B). When mutant CD95 receptor is in large excess (achievable only in overexpression experiments) or when two CD95 mutant alleles are expressed (as in the lprcg mice), neither apoptosis nor NF-κB/MAPK pathways can be activated (C).

Automatic matches of the figure's words to Homo sapiens gene names (unchecked): MAPK9, MAPK3, MAPK11, MAPK1, NFKB1, MAPK8, MAPK14, MAPK10, MAPK13, MAPK12
